FOXO activity, stability, and localization are regulated by the insulin/IGF signaling pathway and reactive oxygen species
Regulation of FOXO Factors in Mammalian Cells. Abigail K. Brown, et al. Curr Top Dev Biol. 2018;127:165-192. PMC6383790, F2

FOXO activity, stability, and localization are regulated by the insulin/IGF signaling pathway and reactive oxygen species. Insulin/insulin-like growth factors activate transmembrane receptors and in turn activate the insulin receptor substrate (IRS) proteins. IRS proteins then stimulate downstream signaling events, resulting in the phosphorylation and activation of AKT. Activated AKT phosphorylates FOXO proteins on three sites and triggers their inactivation and nuclear exclusion. FOXO phosphorylation by AKT enhances binding to 14–3-3 proteins and either cytoplasmic sequestration and/or degradation by the proteasome. Phosphatase and tensin homolog (PTEN) promotes FOXO activation and nuclear localization by inhibiting the activation of PI3K. In contrast to inhibition by insulin/IGF signaling, reactive oxygen species (ROS) promote nuclear localization and activation of FOXO by activating the c-Jun N-terminal kinase (JNK). JNK directly phosphorylates FOXOs, thereby stimulating activation of transcriptional regulation. Once activated, FOXOs regulate several cellular processes that promote cellular homeostasis.
